Reaction: H2O2 (MNXM732620) + (2E,4Z,7Z)-decatrienoyl-CoA (MNXM744686) = O2 (MNXM735438) + (4Z,7Z)-decadienoyl-CoA (MNXM744685)
Mass and charge balanced.
Compounds:
- H2O2 (MNXM732620; chebi:16240), H2O2, charge 0, SMILES [H]OO[H]
- (2E,4Z,7Z)-decatrienoyl-CoA (MNXM744686; chebi:233851), C31H44N7O17P3S, charge -4, SMILES CC/C=C\C/C=C\C=C\C(=O)SCCNC(=O)CCNC(=O)[C@H](O)C(C)(C)COP(=O)([O-])OP(=O)([O-])OC[C@H]1O[C@@H](N2C=NC3=C2N=CN=C3N)[C@H](O)[C@@H]1OP(=O)([O-])[O-]
- O2 (MNXM735438; chebi:15379), O2, charge 0, SMILES O=O
- (4Z,7Z)-decadienoyl-CoA (MNXM744685; chebi:233850), C31H46N7O17P3S, charge -4, SMILES CC/C=C\C/C=C\CCC(=O)SCCNC(=O)CCNC(=O)[C@H](O)C(C)(C)COP(=O)([O-])OP(=O)([O-])OC[C@H]1O[C@@H](N2C=NC3=C2N=CN=C3N)[C@H](O)[C@@H]1OP(=O)([O-])[O-]

The same reaction in each source database:
- BiGG: Hydrogen peroxide + 2,4,7-Decatrienoyl Coenzyme A = O2 O2 + 4,7-Decadienoyl Coenzyme A

Names: Fatty Acid Beta Oxidation (C10:2->C10:3), Peroxisomal

Source identifiers: BiGG FAOXC102C103x
MetaNetX MNXR157318
